Geldanamycin biosynthetic gene cluster (DoBISCUIT) (part 2 of 2)

Organism: Streptomyces hygroscopicus; strain 17997

- gdmH (Gelda_00050, DQ914285 24710-23598, -): putative glyceroyl-ACP biosynthesis protein putative 1,3-bisphospho-D-glycerate phosphatase/glyceroyltransferase. methoxymalonyl-ACP; 2.1 modification addition of extender units
  note: putative methoxymalonyl-ACP; fkbH
  PMID 18214443: The LuxR family members GdmRI and GdmRII are positive regulators of geldanamycin biosynthesis in Streptomyces hygroscopicus 17997. (Arch Microbiol. , 2008) Curator's comment: geldanamycin生合成clusterにあるpositive regulators GdmRI and GdmRII に関する報告。 cluster schemeあり。 H, I, J, K, G(gdmH, I, J, K, G) : Methoxymalonyl-ACP biosynthetic genes 本文での詳細記載なし。 Related Reference ACC Q1G727 NITE Oxzol_00080 PmId PMID 16895402: The bifunctional glyceryl transferase/phosphatase OzmB belonging to the HAD superfamily that diverts 1,3-bisphosphoglycerate into polyketide biosynthesis. (J Am Chem Soc. , 2006) Curator's comment: Blast id65%, 1e-130 Streptomyces albus_ozmB Glyceroyl transferase/phosphatase OzmBは、まずD-3-phosphoglyceryl-S-OzmB中間体を形成するため、glycolytic poolからD-1,3-bisphosphoglycerateを隔離し、それからD-3-glyceryl-S-OzmB種を産出するためリン酸基を除去する(phosphataseとして働く)、そして最後にpolykeide生合成のためのステージをセットするためACPにglycoryl基を移動する(glyceryl transferaseとして働く)ことが実証された。 ・D-3-phosphoglycerate, ATP, Mg2+, and D-3-phosphoglycerate kinaseとOzmBのインキュベーションは、glyceryl-S-OzmBをもたらすことを質量分析で確認。 ・OzmBのglycerate付着部位はC(266)-R-V-V(270). ・tautomycin生合成gene cluster由来TtmDのholo-ACP変換型とglyceryl-S-OzmBからglyceryl-S-TtmDをもたらすので、glyceryl-S-OzmBはACPの4'-Ppant部分の-SH基へglycerylを移動できる。 ・脱リン酸化に重要であるaspartateを変異したOzmB(D14V)はD-3-phosphoglyceryl-S-OzmBをもたらし、phosphatase活性が廃止されている。 ACC Q8KUG4 NITE Ansam_00180 PmId PMID 11996558: Functional expression of genes involved in the biosynthesis of the novel polyketide chain extension unit, methoxymalonyl-acyl 
- gdmI (Gelda_00060, DQ914285 25819-24707, -): putative oxidoreductase. methoxymalonyl-ACP; 2.1 modification addition of extender units
  note: biosynthesis pathway protein methoxymalonyl-ACP; fkbI
  PMID 18214443: The LuxR family members GdmRI and GdmRII are positive regulators of geldanamycin biosynthesis in Streptomyces hygroscopicus 17997. (Arch Microbiol. , 2008) Curator's comment: geldanamycin生合成clusterにあるpositive regulators GdmRI and GdmRII に関する報告。 cluster schemeあり。 H, I, J, K, G(gdmH, I, J, K, G) : Methoxymalonyl-ACP biosynthetic genes 本文での詳細記載なし。 Related Reference ACC Q9KIE5 NITE Asco_00090 PmId PMID 14623185: Crystal structure of an Acyl-ACP dehydrogenase from the FK520 polyketide biosynthetic pathway: insights into extender unit biosynthesis. (J Mol Biol. , 2003) PMID 15179529: Engineered biosynthesis of 16-membered macrolides that require methoxymalonyl-ACP precursors in Streptomyces fradiae. (Appl Microbiol Biotechnol. , 2004) Curator's comment: Blast id65%, 1e-115 Streptomyces hygroscopicus subsp. ascomyceticus_fkbI FkbI --- [PMID: 14623185](2003) FkbI の構造解析。foldはacyl-CoA dehydrogenasesと似ている。しかし他のacyl-CoA dehydrogenasesとのsurface and substrate-binding siteの違いから、acyl-CoAよりもacyl-ACPを基質に取るのかもしれないと言っている。 --- [PMID: 15179529](2004) S.hygroscopicus由来fkbG-Kを導入することにより、S. fradiaeはmalonyl-CoA, methylmalonyl-CoA, ethylmalonyl-CoAに加えてmethoxymalonyl-ACPもPKS前駆体として利用できるようになることを、midecamycin PKS genes(最後から2番目の縮合ステップでmethoxymalonateを要求)の異種性発現産物で確認している。 ACC Q8KUG3 NITE Ansam_00170 PmId PMID 11960423: Identification of a set of genes involved in the formation of the substrate for the incorporation of the unusual "glycolate" chain extension unit in ansamitocin biosynthesis. (J Am
- gdmJ (Gelda_00070, DQ914285 26091-25816, -): putative acyl carrier protein. methoxymalonyl-ACP; 2.1 modification addition of extender units
  note: ACP in methoxymalonyl-ACP biosynthesis pathway; fkbJ
  PMID 18214443: The LuxR family members GdmRI and GdmRII are positive regulators of geldanamycin biosynthesis in Streptomyces hygroscopicus 17997. (Arch Microbiol. , 2008) Curator's comment: geldanamycin生合成clusterにあるpositive regulators GdmRI and GdmRII に関する報告。 cluster schemeあり。 H, I, J, K, G(gdmH, I, J, K, G) : Methoxymalonyl-ACP biosynthetic genes 本文での詳細記載なし。 Related Reference ACC Q84G16 NITE Gelda2_00160 PmId PMID 17080682: Production of ansamycin polyketide precursors in Escherichia coli. (J Antibiot (Tokyo). , 2006) Curator's comment: Blast id91%, 7e-42 Streptomyces hygroscopicus(NRRL 3602)_gdmJ GdmJ E.coliでfkbG-Kを異種性発現してmethoxymalonyl-ACPを得ている。 このうちACPをコードするfkbJをgdmJが代償できることが確認されている。 ACC Q8KUG2 NITE Ansam_00160 PmId PMID 11960423: Identification of a set of genes involved in the formation of the substrate for the incorporation of the unusual "glycolate" chain extension unit in ansamitocin biosynthesis. (J Am Chem Soc. , 2002) PMID 11996558: Functional expression of genes involved in the biosynthesis of the novel polyketide chain extension unit, methoxymalonyl-acyl carrier protein, and engineered biosynthesis of 2-desmethyl-2-methoxy-6-deoxyerythronolide B. (J Am Chem Soc. , 2002) Curator's comment: Blast id67%, 7e-19 Actinosynnema pretiosum subsp. auranticum_asm14 Acyl carrier protein --- [PMID:11960423](2002) CoAの代わりにSNACを使い13C-labelした2-hydroxymalonyl-SNAC or 2-methoxymalonyl-SNACを用いて取り込みを測定。側鎖前駆体isobutyrateと共にA. pretiostmz ATCC 31565に与えたが、ansamitocin P-3での同位体濃縮はなかった。したが
- gdmK (Gelda_00080, DQ914285 26954-26088, -): putative oxidoreductase. methoxymalonyl-ACP; 2.1 modification addition of extender units
  note: methoxymalonyl-ACP biosynthesis pathway protein; fkbK
  PMID 18214443: The LuxR family members GdmRI and GdmRII are positive regulators of geldanamycin biosynthesis in Streptomyces hygroscopicus 17997. (Arch Microbiol. , 2008) Curator's comment: geldanamycin生合成clusterにあるpositive regulators GdmRI and GdmRII に関する報告。 cluster schemeあり。 H, I, J, K, G(gdmH, I, J, K, G) : Methoxymalonyl-ACP biosynthetic genes 本文での詳細記載なし。 Related Reference ACC Q9KIE3 NITE Asco_00110 PmId PMID 15179529: Engineered biosynthesis of 16-membered macrolides that require methoxymalonyl-ACP precursors in Streptomyces fradiae. (Appl Microbiol Biotechnol. , 2004) Curator's comment: Blast id64%, 9e-84 Streptomyces hygroscopicus subsp. ascomyceticus_fkbK FkbK S.hygroscopicus由来fkbG-Kを導入することにより、S. fradiaeはmalonyl-CoA, methylmalonyl-CoA, ethylmalonyl-CoAに加えてmethoxymalonyl-ACPもPKS前駆体として利用できるようになることを、midecamycin PKS genes(最後から2番目の縮合ステップでmethoxymalonateを要求)の異種性発現産物で確認している。 ACC Q8KUG1 NITE Ansam_00150 PmId PMID 11996558: Functional expression of genes involved in the biosynthesis of the novel polyketide chain extension unit, methoxymalonyl-acyl carrier protein, and engineered biosynthesis of 2-desmethyl-2-methoxy-6-deoxyerythronolide B. (J Am Chem Soc. , 2002) Curator's comment: Blast id63%, 7e-80 Actinosynnema pretiosum subsp. auranticum_asm13 3-hydroxyacyl-CoA dehydrogenase S. lividansで、AT domainsのひとつがmethoxymalonateに特異的なATで置換されているerythromycin PKSのカセットとasm13-17を同時発現すると、予測された位置にmethoxymalonateが取り込まれた6- deoxyerythronolide Bの派生体が産生された。よって、asm13-17はmethoxymalonyl-ACP生合成に十分である
- gdmG (Gelda_00090, DQ914285 27200-27856, +): putative O-methyltransferase. methoxymalonyl-ACP; 2.1 modification addition of extender units; EC 2.1.1.-
  note: putative O-methyltransferase; fkbG
  PMID 18214443: The LuxR family members GdmRI and GdmRII are positive regulators of geldanamycin biosynthesis in Streptomyces hygroscopicus 17997. (Arch Microbiol. , 2008) Curator's comment: geldanamycin生合成clusterにあるpositive regulators GdmRI and GdmRII に関する報告。 cluster schemeあり。 H, I, J, K, G(gdmH, I, J, K, G) : Methoxymalonyl-ACP biosynthetic genes 本文での詳細記載なし。 Related Reference ACC Q9KIE7 NITE Asco_00070 PmId PMID 15179529: Engineered biosynthesis of 16-membered macrolides that require methoxymalonyl-ACP precursors in Streptomyces fradiae. (Appl Microbiol Biotechnol. , 2004) Curator's comment: Blast id61%, 6e-69 Streptomyces hygroscopicus subsp. ascomyceticus_fkbG FkbG S.hygroscopicus由来fkbG-Kを導入することにより、S. fradiaeはmalonyl-CoA, methylmalonyl-CoA, ethylmalonyl-CoAに加えてmethoxymalonyl-ACPもPKS前駆体として利用できるようになることを、midecamycin PKS genes(最後から2番目の縮合ステップでmethoxymalonateを要求)の異種性発現産物で確認している。 ACC Q8KUG5 NITE Ansam_00190 PmId PMID 11996558: Functional expression of genes involved in the biosynthesis of the novel polyketide chain extension unit, methoxymalonyl-acyl carrier protein, and engineered biosynthesis of 2-desmethyl-2-methoxy-6-deoxyerythronolide B. (J Am Chem Soc. , 2002) Curator's comment: Blast id58%, 6e-46 Actinosynnema pretiosum subsp. auranticum_asm17 O-methyltransferase S. lividansで、AT domainsのひとつがmethoxymalonateに特異的なATで置換されているerythromycin PKSのカセットとasm13-17を同時発現すると、予測された位置にmethoxymalonateが取り込まれた6-deoxyerythronolide Bの派生体が産生された。よって、asm13-17はmethoxymalonyl-ACP生合成に十分である。 また、methyltr
- gdmRII (Gelda_00100, DQ914285 30746-27963, -): LuxR family transcriptional activator. 4.1 transcriptional regulator
  note: putative transcriptional regulator; hbmRII
  PMID 18214443: The LuxR family members GdmRI and GdmRII are positive regulators of geldanamycin biosynthesis in Streptomyces hygroscopicus 17997. (Arch Microbiol. , 2008) Curator's comment: geldanamycin生合成clusterにあるpositive regulators GdmRI and GdmRII に関する報告。 gdmRI, gdmRII のいずれか一方の欠損株ではgeldanamycinの生産が完全に消失し、欠損した遺伝子をプラスミドで相補すると geldanamycin生産が回復する。 2つの遺伝子の転写は独立に行われ互いを制御していないこと、2つの遺伝子の転写はpolyketide骨格生合成に関与する遺伝子(pks, gdmF, gdnA-O-P)とは協調するが、PKS後修飾遺伝子であるgdmNとは協調していないことも示されている。 よって、gdmRI と gdmRII はgeldanamycin生合成経路におけるpolyketide生合成遺伝子に特異的なpositive regulatorsであると結論付けている。 Related Reference ACC Q84G13 NITE Gelda2_00190 PmId PMID 12586396: Cloning and characterization of a gene cluster for geldanamycin production in Streptomyces hygroscopicus NRRL 3602. (FEMS Microbiol Lett. , 2003) Curator's comment: Streptomyces geldanamycininus NRRL 3602でのgeldanamycin生合成clusterにある対応遺伝子。
- gdmO (Gelda_00110, DQ914285 32124-31060, -): putative aminodehydroquinate synthase. AHBA; 2.2 modification addition of starter unit; EC 4.2.3.-
  note: putative aminoDHQ synthase; hbmO
  PMID 18214443: The LuxR family members GdmRI and GdmRII are positive regulators of geldanamycin biosynthesis in Streptomyces hygroscopicus 17997. (Arch Microbiol. , 2008) Curator's comment: geldanamycin生合成clusterにあるpositive regulators GdmRI and GdmRII に関する報告。 cluster schemeあり。 O (gdmO): Amino DHQ synthase gene 本文での詳細記載なし。 Related Reference ACC O52549 NITE Rifam_00280 PmId PMID 11278540: Mutational analysis and reconstituted expression of the biosynthetic genes involved in the formation of 3-amino-5-hydroxybenzoic acid, the starter unit of rifamycin biosynthesis in amycolatopsis Mediterranei S699. (J Biol Chem. , 2001) Curator's comment: Blast id70%, 1e-119 Amycolatopsis mediterranei_rifG(aroB) 3-dehydroquinate synthase(EC 4.2.3.4) [DoBISCUIT]putative aminodehydroquinate synthase rifamycinと関連ansamycinsのPKS starter 3-amino-5-hydroxybenzoic acid (AHBA)の生合成経路について調査。関連遺伝子の不活化、異種性発現、中間体を基質とした反応確認など。 RifG: Aminodehydroquinate synthase rifH, -G, and -J genesの遺伝子産物は shikimate biosynthesis pathwayに関連する酵素に似ている。rifH, G, Jの各mutantは成長に影響を与えないので、shikimate pathwayに直接関連しないことがわかる。また、mutantでもrifamycin B産生をある程度保つことから、shikimate pathwayのgeneが代替していると考えられる。 AHBA biosynthetic genesをプラスミドに組み込んだS. coelicolor YU105を使ってAHBA生産を調べると、rifGを除いた場合はAHBA biosynthetic genesが全て揃っている場合と比較して、AHBAの生産量が約10%にまで落ちることが示されており、rifGはAHBAの生産に関与していることが示されている。 ACC P0A4Z4 PmId PMID 17586643: Functional characterization by genetic complementation of aroB-encoded dehydroquinate synthase from Mycobacterium tuberculosis H37Rv and i
- gdmFdx (Gelda_00115, DQ914285 32394-32200, -): putative ferredoxin. 4.5 electron carrier
  PMID 21682254: The missing C-17 O-methyltransferase in geldanamycin biosynthesis. (Org Lett. , 2011) Curator's comment: UniProtに該当entryなし。 --- [PMID:21682254](2011) Table S1. gdmFdx (64aa) : Ferredoxin S. hygroscopicus 17997株のgdmFdxはこの仕事でannotateされたとコメントされている。 S. autolyticus CGMCC 0516株のGdmFdxとid100%。 Related Reference ACC P18325 PmId PMID 1846297: Ferredoxins from two sulfonylurea herbicide monooxygenase systems in Streptomyces griseolus. (Biochemistry. , 1991) Curator's comment: Blast id69%, 5e-17 Streptomyces griseolus_subB Ferredoxin-2(Fd-2) sulfonylurea herbicideが誘発されたStreptomyces griseolusの可溶性タンパク質フラクションより、Fd-1 と Fd-2の二種類のフェレドキシンを精製し、どちらも、aerobic mixture of NADPH、spinach ferredoxin:NADP oxidoreductase、精製したcytochrome P-450SU1とherbicide基質にsulfonylurea monooxygenase活性を復元できることが示されている。また、cytochromes P-450, P-450SU1 (CYP105A1) と P-450SU2 (CYP105B1)は、それぞれFd-1 と Fd-2の近傍に位置していることが示されている。
- gdmP (Gelda_00120, DQ914285 33657-32455, -): cytochrome P450. C-4,5 desaturation; 3.3 modification reduction
  note: P450; PikC subfamily; hbmP
  PMID 18214443: The LuxR family members GdmRI and GdmRII are positive regulators of geldanamycin biosynthesis in Streptomyces hygroscopicus 17997. (Arch Microbiol. , 2008) PMID 21979086: Novel 4,5-dihydro-thiazinogeldanamycin in a gdmP mutant strain of Streptomyces hygroscopicus 17997. (Biosci Biotechnol Biochem. , 2011) PMID 22849774: Identification of 4,5-dihydro-4-hydroxygeldanamycins as shunt products of geldanamycin biosynthesis. (J Nat Prod. , 2012) PMID 23656556: 19-[(1'S,4'R)-4'-Hydroxy-1'-methoxy-2'-oxopentyl]geldanamycin, a natural geldanamycin analogue from Streptomyces hygroscopicus 17997. (J Nat Prod. , 2013) Curator's comment: [PMID:18214443](2008) geldanamycin生合成clusterにあるpositive regulators GdmRI and GdmRII に関する報告。 cluster schemeあり。 P (gdmP): Cytochrome P450 Oxidase gene 本文での詳細記載なし。 --- [PMID:21979086](2011) S.hygroscopicus 17997のgdmP mutantから、4,5-dihydro-geldanamycin と 4,5-dihydro-thiazinogeldanamycin を検出。 後者は中度のanti-HSV-1-virus activityを示し、geldanamycinよりも高い水溶解度を示した。 --- [PMID:22849774](2012) GdmPはgeldanamycin生合成でdesaturaseとして働くCYP450 oxidaseである([PMID:18600054] を引用)。 S.hygroscopicus 17997株と、そのgdmP gene disruption mutantの産物を比較。 wild 17997株からのみ、 ・(4S)-4,5-dihydro-4-hydroxygeldanamycin ・(4R)-4,5-dihydro-4-hydroxygeldanamycin を同定した。これら化合物はgeldanamycinより弱い細胞毒性を示す。 また、これら化合物はgdmP mutantでは検出されなかったこと、geldanamycinへの生物変換ができなかったことをふまえ、GdmPによって触媒されるC-4,5 oxidationのshunt産物であるとし、GdmPが触媒するC-4,5 oxidationのschemeを提唱している。 --- [PMID:23656556](2013) abstract S.hygroscopicus 17997
- gdmRI (Gelda_00130, DQ914285 36696-33790, -): LuxR family transcriptional activator. 4.1 transcriptional regulator

PKS Type: TypeI modular
Starter Unit: 3-amino-5-hydroxybenzoic acid (AHBA)
Chain Length: 8
Sugar Unit: none
Classification: Ansamycin
Activity: Antitumor, Antivirus
Composition: C29H40N2O9, Geldanamycin

References
Identification of AHBA biosynthetic genes related to geldanamycin biosynthesis in Streptomyces hygroscopicus 17997. He W, Wu L, Gao Q, Du Y, Wang Y. Curr Microbiol. 52 (2006) 197-203, PMID 16502293
The LuxR family members GdmRI and GdmRII are positive regulators of geldanamycin biosynthesis in Streptomyces hygroscopicus 17997. He W, Lei J, Liu Y, Wang Y. Arch Microbiol. 189 (2008) 501-10, PMID 18214443
A new post-PKS modification process in the carbamoyltransferase gene inactivation strain of Streptomyces hygroscopicus 17997. Li Y, He W, Wang Y, Wang Y, Shao R. J Antibiot (Tokyo). 61 (2008) 347-55, PMID 18667782
7-O-descarbamoyl-7-hydroxygeldanamycin, a minor component from the gdmN disruption mutant of Streptomyces hygroscopicus 17997. Ni S, Wu L, Wang H, Wang Y, He W, Li Y, Jia C, Li S, Wang Y. J Antibiot (Tokyo). 63 (2010) 623-5, PMID 20683449
The missing C-17 O-methyltransferase in geldanamycin biosynthesis. Yin M, Lu T, Zhao LX, Chen Y, Huang SX, Lohman JR, Xu LH, Jiang CL, Shen B. Org Lett. 13 (2011) 3726-9, PMID 21682254
Novel 4,5-dihydro-thiazinogeldanamycin in a gdmP mutant strain of Streptomyces hygroscopicus 17997. Lin L, Ni S, Wu L, Wang Y, Wang Y, Tao P, He W, Wang X. Biosci Biotechnol Biochem. 75 (2011) 2042-5, PMID 21979086
Identification of 4,5-dihydro-4-hydroxygeldanamycins as shunt products of geldanamycin biosynthesis. Li T, Ni S, Jia C, Wang H, Sun G, Wu L, Gan M, Shan G, He W, Lin L, Zhou H, Wang Y. J Nat Prod. 75 (2012) 1480-4, PMID 22849774
19-[(1'S,4'R)-4'-Hydroxy-1'-methoxy-2'-oxopentyl]geldanamycin, a natural geldanamycin analogue from Streptomyces hygroscopicus 17997. Li S, Ni S, Wu L, Li L, Jiang B, Wang H, Sun G, Gan M, Li J, He W, Lin L, Wang Y, Bai S, Si S. J Nat Prod. 76 (2013) 969-73, PMID 23656556
Identification of 6-demethoxy-6-methylgeldanamycin and its implication of geldanamycin biosynthesis. Ni S, Jiang B, Wu L, Wang Y, Zhou H, He W, Wang H, Zhu J, Li S, Li T, Zhang K. J Antibiot (Tokyo). 67 (2014) 183-5, PMID 24105607